# Bimatoprost (JAN/USAN/INN)
KEGG drug D02724
Also called: Lumigan (TN); Latisse (TN)

[Properties]
Formula: C25H37NO4
Exact mass: 415.2723
Mol weight: 415.56

[Efficacy]
Antiglaucoma, Eyelash growth stimulant

[Diseases]
Open angle glaucoma

[Targets]
PTGFR

[Pathways of the targets]
Calcium signaling pathway (hsa04020)
Neuroactive ligand-receptor interaction (hsa04080)

[Class]
Hormonal agent
DG01961  Prostaglandin derivative
DG01960  Prostaglandin F derivative
Ophthalmic agent
DG03201  Intraocular pressure lowering agent

[Classification]
Anatomical Therapeutic Chemical (ATC) classification > S SENSORY ORGANS > S01 OPHTHALMOLOGICALS > S01E ANTIGLAUCOMA PREPARATIONS AND MIOTICS > S01EE Prostaglandin analogues > S01EE03 Bimatoprost
USP drug classification > Dermatological Agents > Dermatological Agents, Other > Dermatological Agents, Miscellaneous > Bimatoprost
USP drug classification > Ophthalmic Agents > Intraocular Pressure Lowering Agents > Prostaglandin and Prostamide Analogs, Ophthalmic > Bimatoprost
Therapeutic category of drugs in Japan > 1  Agents affecting nervous system and sensory organs > 13  Agents affecting sensory organs > 131  Ophthalmic agents > 1319  Others
Therapeutic category of drugs in Japan > 2  Agents affecting individual organs > 26  Epidermides > 267  Hair remedies > 2679  Others
Drug groups > Hormonal agent > DG01961  Prostaglandin derivative > DG01960  Prostaglandin F derivative > DG03267  Bimatoprost
Drug groups > Ophthalmic agent > DG03201  Intraocular pressure lowering agent > DG03267  Bimatoprost
Drug classes > Ophthalmic agent > DG03201  Intraocular pressure lowering agent
Target-based classification of drugs > G Protein-coupled receptors > Rhodopsin family > Prostaglandin > PTGFR
New drug approvals in the USA [br08319.html] > New molecular entities and new therapeutic biological products
New drug approvals in Europe [br08329.html] > European public assessment reports (EPAR) authorised medicine
New drug approvals in Japan [br08318.html] > Drugs with new active ingredients
New drug approvals in the USA, Europe and Japan [br08328.html] > Approval dates by FDA, EMA and PMDA

[Comment]
Prostamide analog
Therapeutic category: 1319 2679
ATC code: S01EE03
Chemical structure group: DG03267
Product (DG03267): D02724<JP/US>

[Cross-references]
CAS: 155206-00-1
PubChem: 17396891
PDB-CCD: 15M[PDBj]
LigandBox: D02724
